Cyanoamino acid metabolism in Escherichia coli
Subsystem of Kim2021 - Development of a Genome-Scale Metabolic Model and Phenome Analysis of the Probiotic Escherichia coli Strain Nissle 1917 (BioModels BIOMD0000001062), a genome-scale metabolic model of Escherichia coli. It holds 4 reactions and 6 genes.
The model assigns no subsystems; reactions are grouped by the KEGG pathway of their KEGG reaction, so a group may be only a fragment of its pathway.

reaction | equation | compartment | EC | gene rule | PMID
GHMT2r: Glycine hydroxymethyltransferase, reversible | L-Serine + 5,6,7,8-Tetrahydrofolate <=> Glycine + H2O + 5,10-Methylenetetrahydrofolate | cytosol | 2.1.2.1 | glyA [ECOLIN_RS14440] | -
ASNNpp: L-asparaginase | L-Asparagine + H2O => L-Aspartate + Ammonium | periplasm | 3.5.1.38, 3.5.5.4, 3.5.1.1 | ansB [ECOLIN_RS16445] | -
ASNN: L-asparaginase | L-Asparagine + H2O => L-Aspartate + Ammonium | cytosol | 3.5.1.38, 3.5.5.4, 3.5.1.1 | ansA [ECOLIN_RS09860] or iaaA [ECOLIN_RS04405] | -
ASNS2: Asparagine synthetase | L-Aspartate + ATP + Ammonium => AMP + L-Asparagine + H+ + Diphosphate | cytosol | 6.3.1.1, 6.3.5.4 | asnA [ECOLIN_RS21530] or asnB [ECOLIN_RS03600] | -

Genes: glyA, ansA, iaaA, asnA, asnB, ansB